Reaction: 3'-UMP [side 1] + ATP [side 2] + 3-dehydro-L-gulonate [side 2] + H2O [side 1] = uridine [side 1] + 3-dehydro-L-gulonate 6-phosphate [side 2] + H(+) [side 1] + ADP [side 2] + phosphate [side 1]
Mass and charge balanced. Transport between compartments.
Compounds:
- 3'-UMP (MNXM1102189; chebi:60784), C9H11N2O9P, charge -2, SMILES O=C1C=CN([C@@H]2O[C@H](CO)[C@@H](OP(=O)([O-])[O-])[C@H]2O)C(=O)N1
- ATP (MNXM3; chebi:30616), C10H12N5O13P3, charge -4, SMILES NC1=NC=NC2=C1N=CN2[C@@H]1O[C@H](COP(=O)([O-])OP(=O)([O-])OP(=O)([O-])[O-])[C@@H](O)[C@H]1O
- 3-dehydro-L-gulonate (MNXM736; chebi:57655), C6H9O7, charge -1, SMILES O=C([O-])[C@@H](O)C(=O)[C@H](O)[C@@H](O)CO
- H2O (WATER; mnx:WATER), H2O, charge 0, SMILES [H]O[H]
- uridine (MNXM1103104; chebi:16704), C9H12N2O6, charge 0, SMILES O=C1C=CN([C@@H]2O[C@H](CO)[C@@H](O)[C@H]2O)C(=O)N1
- 3-dehydro-L-gulonate 6-phosphate (MNXM1170; chebi:58774), C6H8O10P, charge -3, SMILES O=C([O-])[C@@H](O)C(=O)[C@H](O)[C@@H](O)COP(=O)([O-])[O-]
- H(+) (MNXM1; mnx:PROTON), H, charge 1, SMILES [H+]
- ADP (MNXM40333; chebi:456216), C10H12N5O10P2, charge -3, SMILES NC1=NC=NC2=C1N=CN2[C@@H]1O[C@H](COP(=O)([O-])OP(=O)([O-])[O-])[C@@H](O)[C@H]1O
- phosphate (MNXM9; chebi:43474), HO4P, charge -2, SMILES [H]OP(=O)([O-])[O-]

The same reaction in each source database:
- BiGG: 3-keto-L-gulonate-6-phosphate [cytosol] + ADP C10H12N5O10P2 [cytosol] + H+ [cytosol] + Phosphate [periplasm] + Uridine [periplasm] = 3-Dehydro-L-gulonate [cytosol] + ATP C10H12N5O13P3 [cytosol] + 3  UMP C9H11N2O9P [periplasm] + H2O H2O [periplasm]

Names: 3'-nucleotidase (UMP) (periplasm)

Source identifiers: BiGG 3NTD2pp_1
MetaNetX MNXR94933
